Pathway figure: Proposed model of PP2C-mediated regulation of stigmatic ROS generation via FER kinase activity
Paper: Three PP2C phosphatases modulate FERONIA receptor kinase activity to regulate pollen–stigma interaction in Arabidopsis. Lijun Cheng, et al. Plant Commun. 2025 Dec 08;6(12). PMC12744760, F7
Automatic matches of the figure's words to Homo sapiens gene names (unchecked): FER

Caption: Proposed model of PP2C-mediated regulation of stigmatic ROS generation via FER kinase activity.In the Arabidopsis stigma, the FER/ANJ receptor complex perceives autocrine RALF23/33 peptides, triggering reactive oxygen species (ROS) production through the RAC/ROP‒RBOHD pathway. The PP2C phosphatases PP2CH1, EGR1, and EGR2 interact with the kinase domain of FER and dephosphorylate it at S695/T696, thereby inhibiting FER kinase activity and repressing ROS generation
